EC 3.2.1.124: 3-deoxy-2-octulosonidase (BRENDA)
Reaction: endohydrolysis of the beta-ketopyranosidic linkages of 3-deoxy-D-manno-2-octulosonate in capsular polysaccharides
Class: Hydrolases > Glycosylases > Glycosidases, i.e. enzymes that hydrolyse O- and S-glycosyl compounds
Synonyms: 3-deoxy-D-manno-octulosonic acid hydrolase, Hp0580, hydrolase, 2-keto-3-deoxyoctonate, KdhAB, Kdo hydrolase, octulofuranosylono hydrolase, octulopyranosylonohydrolase, octulosylono hydrolase

Altmann, F.; März, L.; Stirm, S.; Unger, F.M. Two additional bacteriophage-associated glycan hydrolases cleaving ketosidic bonds of 3-deoxy-D-manno-octulosonic acid in capsular polysaccharides of Escherichia coli (1987), FEBS Lett., 221, 145-149.
Organisms: Coliphage PHI95
Substrates and products: 3-deoxy-D-manno-2-octulosonic acid glycoside + H2O -> tetrasaccharide of two repeating units (specific for K95-antigen); 3-deoxy-D-manno-2-octulosonic acid glycoside + H2O -> tetrasaccharide of two repeating units (i.e. KDO, native or deacetylated polysaccharides are substrates); 3-deoxy-D-manno-2-octulosonic acid glycoside + H2O -> tetrasaccharide of two repeating units (cleaves beta-octylfuranosidonic linkages of K95-glycan)
pH optimum: 6.5 (assay at)
Temperature optimum: 30 °C (assay at)

Stead, C.; Zhao, J.; Raetz, C.; Trent, M. Removal of the outer Kdo from Helicobacter pylori lipopolysaccharide and its impact on the bacterial surface (2010), Mol. Microbiol., 78, 837-852.
Organisms: Helicobacter pylori
Substrates and products: 1-dephosphorylated Kdo2-lipid A + H2O -> ?; Kdo2-lipid A + H2O -> ?
Function: malfunction (inactivation of Kdo hydrolase activity produces two phenotypes associated with cationic antimicrobial peptide resistance and O-antigen expression. Kdo hydrolase mutants are highly sensitive to polymyxin B. Production of a fully extended O-antigen is also diminished in a Kdo hydrolase mutant, with a consequent increase in core-lipid A); physiological function (Kdo hydrolase plays a role in the maintenance of the bacterial surface. Kdo hydrolase activity modulates O-antigen expression)
Cloning: expressed in Escherichia coli HMS174 cells
Names used: 3-deoxy-D-manno-octulosonic acid hydrolase; Hp0580; Kdo hydrolase

Okan, N.A.; Chalabaev, S.; Kim, T.H.; Fink, A.; Ross, R.A.; Kasper, D.L. Kdo hydrolase is required for Francisella tularensis virulence and evasion of TLR2-mediated innate immunity (2013), mBio, 4, 00638-00612.
Organisms: Francisella tularensis, Francisella tularensis LVS
Function: malfunction (immunization of mice with the kdhAB-deficient mutant provides significant protection against fully virulent Francisella tularensis type A strain Schu S4) [Francisella tularensis]; physiological function (the enzyme is involved in the virulence of Francisella tularensis strain LVS) [Francisella tularensis]
Cloning: expressed in Escherichia coli DH5alpha cells [Francisella tularensis]
Names used: 3-deoxy-D-manno-octulosonic acid hydrolase [Francisella tularensis]; KdhAB [Francisella tularensis]; Kdo hydrolase [Francisella tularensis]